Regulon: Znr regulon
Species: Corynebacterium efficiens YS-314
Database: RegPrecise 3
Biological process: Zinc homeostasis
Effector: Zinc ion, (Zn2+)
Regulator family: ArsR
Regulator locus tag: CE2179
Regulog: Znr - Corynebacteriaceae
Regulator type: Transcription factor
Regulation mode: repressor
Size: 2 genes in 1 operons
Method: comparative genomics reconstruction; positions are relative to the first gene's start codon

Regulated operons:
- znr-zur. Site: TCTAGCAATTGTGCTAAA at -66 (score 5.4). Genes: znr (CE2179): Zinc homeostasis transcriptional regulator Znr, ArsR family; zur (CE2180): Zinc homeostasis transcriptional regulator Zur, Fur family.
